SLC25A5: pathway-derived functional interactions
Reactome functional interaction network. Organism: Homo sapiens.

SLC25A5 is functionally linked, without direction, to [same complex, shared input] LONP1.